EC 1.3.5.1: succinate dehydrogenase (BRENDA) (part 8 of 12)

Goffrini, P.; Ercolino, T.; Panizza, E.; Giache, V.; Cavone, L.; Chiarugi, A.; Dima, V.; Ferrero, I.; Mannelli, M. Functional study in a yeast model of a novel succinate dehydrogenase subunit B gene germline missense mutation (C191Y) diagnosed in a patient affected by a glomus tumor (2009), Hum. Mol. Genet., 18, 1860-1868.
Organisms: Homo sapiens, Saccharomyces cerevisiae
Variants: C184Y (SDH2C184Y mutant allele equivalent to human SDHBC191Y does not restore the OXPHOS phenotype of the DELTAsdh2 null mutant. In the C184Y mutant, SDH activity is abolished along with a reduction in respiration. Sensitivity to oxidative stress is increased in the mutant, as revealed by reduced growth in the presence of menadione. The frequency of petite colony formation is increased in the C184Y mutant, indicating an increased mtDNA mutability) [Saccharomyces cerevisiae]; C191Y (a novel germline missense SDHB mutation (C191Y) in a patient affected by a glomus tumor is reported. The missense mutation hits an amino acid residue conserved from mammals to the yeast Saccharomyces cerevisiae. Histochemistry demonstrates that SDH activity is selectively absent in the patient tumor tissue) [Homo sapiens]
Names used: SDH2 [Saccharomyces cerevisiae]; SDHB [Homo sapiens]; succinate dehydrogenase B [Homo sapiens]

Metruccio, M.M.; Fantappie, L.; Serruto, D.; Muzzi, A.; Roncarati, D.; Donati, C.; Scarlato, V.; Delany, I. The Hfq-dependent small noncoding RNA NrrF directly mediates Fur-dependent positive regulation of succinate dehydrogenase in Neisseria meningitidis (2009), J. Bacteriol., 191, 1330-1342.
Organisms: Neisseria meningitidis
Names used: succinate dehydrogenase

Kawahara, K.; Mogi, T.; Tanaka, T.Q.; Hata, M.; Miyoshi, H.; Kita, K. Mitochondrial dehydrogenases in the aerobic respiratory chain of the rodent malaria parasite Plasmodium yoelii yoelii (2009), J. Biochem., 145, 229-237.
Organisms: Plasmodium yoelii yoelii
Substrates and products: succinate + ubiquinone-1 <=> fumarate + ubiquinol (succinate:quinone reductase activity is determined as quinone-mediated succinate:2,4-dichlorophenolindophenol (DCIP) reductase); succinate + ubiquinone-2 <=> fumarate + ubiquinol (succinate:quinone reductase activity is determined as quinone-mediated succinate:2,4-dichlorophenolindophenol (DCIP) reductase)
Inhibitors (-): 5-Hydroxy-2-methyl-1,4-naphthoquinone (inhibition is only 50% even at 0.1 mM); atpenin A5; carboxin
IC50: 0.0036 mM for carboxin; 0.0046 mM for atpenin A5
KM: 0.00017 mM for ubiquinone-2 (differences in Km value (9fold) and Vmax/Km ratio (19fold) between Q1 and Q2 indicate that the 6-polyprenyl tail of the ubiquinone ring contributes to the binding affinity and that Q2 is better substrate than Q1); 0.0016 mM for ubiquinone-1; 0.049 mM for succinate
Specific activity: when comparing with rat liver mitochondria, succinate-quinone reductase activity of Plasmodium yoelii yoelii, is 1.4% of rat liver succinate-quinone reductase
Localisation: mitochondrion (enzyme isolated from mitochondria)
Subunits: tetramer (determined by high resolution clear-native electrophoresis and Western blot analysis. Enzyme consists of four subunits: a flavoprotein subunit (Fp, SDH1) and an iron-sulphur subunit (Ip, SDH2) form a soluble heterodimer, which binds to a membrane anchor b-type cytochrome (SDH3)/CybS (SDH4) heterodimer)
Molecular weight: 30000 Da (sum of molecular weights of membrane anchor subunits is about 30 kDa); 35000 Da (iron-sulphur subunit); 70000 Da (flavoprotein subunit, identified by Western blot analysis); 135000 Da (high resolution clear-native electrophoresis)
pH optimum: 8 (assay at)
Temperature optimum: 25 °C (assay at)
Names used: complex II; SQR; succinate-quinone reductase; succinate:ubiquinone reductase

Mogi, T.; Kawakami, T.; Arai, H.; Igarashi, Y.; Matsushita, K.; Mori, M.; Shiomi, K.; Omura, S.; Harada, S.; Kita, K. Siccanin rediscovered as a species-selective succinate dehydrogenase inhibitor (2009), J. Biochem., 146, 383-387.
Organisms: Corynebacterium glutamicum, Escherichia coli, Mus musculus, Pseudomonas aeruginosa, Pseudomonas putida, Rattus norvegicus
Substrates and products: ubiquinone-1 + L-malate -> ? [Mus musculus, Escherichia coli, Rattus norvegicus, Pseudomonas aeruginosa, Pseudomonas putida, Corynebacterium glutamicum]; ubiquinone-1 + succinate -> ubiquinol + fumarate [Mus musculus, Rattus norvegicus]; ubiquinone-1 + succinate -> ubiquinol-1 + fumarate [Escherichia coli, Pseudomonas aeruginosa, Pseudomonas putida, Corynebacterium glutamicum]
Inhibitors (-): residual activity: 97%. Structure of siccanin is similar to ubiquinone-1. Siccanin, is effective against enzymes from Pseudomonas aeruginosa, Pseudomonas putida, rat and mouse mitochondria but ineffective or less effective against Escherichia coli, Corynebacterium glutamicum, and porcine mitochondria enzyme. Action mode is mixed-type for quinone-dependent activity and non-competitive for succinate-dependent activity, indicating the proximity of the inhibitor-binding site to the quinone-binding site [Corynebacterium glutamicum]; residual activity: above 77%. Structure of siccanin is similar to ubiquinone-1. Siccanin, is effective against enzymes from Pseudomonas aeruginosa, Pseudomonas putida, rat and mouse mitochondria but ineffective or less effective against Escherichia coli, Corynebacterium glutamicum, and porcine mitochondria enzyme. Action mode is mixed-type for quinone-dependent activity and non-competitive for succinate-dependent activity, indicating the proximity of the inhibitor-binding site to the quinone-binding site [Escherichia coli]; siccanin [Escherichia coli]; siccanin (residual activity: 7%. Structure of siccanin is similar to ubiquinone-1. Siccanin, is effective against enzymes from Pseudomonas aeruginosa, Pseudomonas putida, rat and mouse mitochondria but ineffective or less effective against Escherichia coli, Corynebacterium glutamicum, and porcine mitochondria enzyme. Action mode is mixed-type for quinone-dependent activity and non-competitive for succinate-dependent activity, indicating the proximity of the inhibitor-binding site to the quinone-binding site) [Mus musculus]; siccanin (residual activity: 13%. Structure of siccanin is similar to ubiquinone-1. Siccanin, is effective against enzymes from Pseudomonas aeruginosa, Pseudomonas putida, rat and mouse mitochondria but ineffective or less effective against Escherichia coli, Corynebacterium glutamicum, and porcine mitochondria enzyme. Action mode is mixed-type for quinone-dependent activity and non-competitive for succinate-dependent activity, indicating the proximity of the inhibitor-binding site to the quinone-binding site) [Pseudomonas aeruginosa]; siccanin (residual activity: above 1%. Structure of siccanin is similar to ubiquinone-1. Siccanin, is effective against enzymes from Pseudomonas aeruginosa, Pseudomonas putida, rat and mouse mitochondria but ineffective or less effective against Escherichia coli, Corynebacterium glutamicum, and porcine mitochondria enzyme. Action mode is mixed-type for quinone-dependent activity and non-competitive for succinate-dependent activity, indicating the proximity of the inhibitor-binding site to the quinone-binding site) [Pseudomonas putida]; siccanin (residual activity: 19%. Structure of siccanin is similar to ubiquinone-1. Siccanin, is effective against enzymes from Pseudomonas aeruginosa, Pseudomonas putida, rat and mouse mitochondria but ineffective or less effective against Escherichia coli, Corynebacterium glutamicum, and porcine mitochondria enzyme. Action mode is mixed-type for quinone-dependent activity and non-competitive for succinate-dependent activity, indicating the proximity of the inhibitor-binding site to the quinone-binding site) [Rattus norvegicus]
IC50: 0.0009 mM for siccanin (pH 7.4, 25°C) [Pseudomonas aeruginosa]; 0.009 mM for siccanin (pH 7.4, 25°C) [Rattus norvegicus]; 0.21 mM for siccanin [Escherichia coli]
Localisation: membrane (membrane-bound enzyme is used) [Escherichia coli, Pseudomonas putida]; membrane (membrane-bound SDH is used) [Pseudomonas aeruginosa, Corynebacterium glutamicum]; mitochondrion [Mus musculus, Rattus norvegicus]
Source tissue: liver [Mus musculus, Rattus norvegicus]
pH optimum: 7.4 (assay at) [Mus musculus, Escherichia coli, Rattus norvegicus, Pseudomonas aeruginosa, Pseudomonas putida, Corynebacterium glutamicum]
Temperature optimum: 25 °C (assay at) [Mus musculus, Escherichia coli, Rattus norvegicus, Pseudomonas aeruginosa, Pseudomonas putida, Corynebacterium glutamicum]
Application: medicine (species-selective inhibition by siccanin is unique among succinate dehydrogenase inhibitors, and thus siccanin is a potential lead compound for new chemotherapeutics) [Mus musculus, Escherichia coli, Rattus norvegicus, Pseudomonas aeruginosa, Pseudomonas putida, Corynebacterium glutamicum]
Names used: SDH [Mus musculus, Escherichia coli, Rattus norvegicus, Pseudomonas aeruginosa, Pseudomonas putida, Corynebacterium glutamicum]; succinate dehydrogenase [Mus musculus, Escherichia coli, Rattus norvegicus, Pseudomonas aeruginosa, Pseudomonas putida, Corynebacterium glutamicum]

Pedro-Segura, E.; Vergara, S.V.; Rodriguez-Navarro, S.; Parker, R.; Thiele, D.J.; Puig, S. The Cth2 ARE-binding protein recruits the Dhh1 helicase to promote the decay of succinate dehydrogenase SDH4 mRNA in response to iron deficiency (2008), J. Biol. Chem., 283, 28527-28535.
Organisms: Saccharomyces cerevisiae
Expression: down-regulated (Dhh1, a DEAD box protein, is required for the degradation of SDH4 mRNA in iron-deficient conditions. Furthermore, Cth2, an RNA-binding protein responsible for binding to AU-rich elements (ARE), promotes the 5' to 3' degradation of SDH4 mRNA. The final results suggest that Cth2 protein recruits the Dhh1 helicase to promote SDH4 mRNA decay in response to iron-deficiency)
Names used: SDH4; succinate dehydrogenase

Ruprecht, J.; Yankovskaya, V.; Maklashina, E.; Iwata, S.; Cecchini, G. Structure of Escherichia coli succinate:quinone oxidoreductase with an occupied and empty quinone-binding site (2009), J. Biol. Chem., 284, 29836-29846.
Organisms: Escherichia coli
Substrates and products: succinate + oxidized 2,6-dichlorophenolindophenol -> fumarate + reduced 2,6-dichloroindophenol (in the presence of the artificial electron acceptor phenazine methosulfate and the ubiquinone analogue UQ1)
Inhibitors (-): carboxin; Pentachlorophenol
Crystal structure: three new structures of Escherichia coli succinate-quinone oxidoreductase are solved. One with the specific quinone-binding site (Q-site) inhibitor carboxin present is solved at 2.4 A resolution and reveals how carboxin inhibits the Q-site. The other new structures are with the Q-site inhibitor pentachlorophenol and with an empty Q-site. Comparison of the new succinate-quinone oxidoreductase structures shows how subtle rearrangements of the quinone-binding site accommodate the different inhibitors. The position of conserved water molecules near the quinone binding pocket leads to a reassessment of possible water-mediated proton uptake networks that complete reduction of ubiquinone
Names used: SQR; succinate-quinone oxidoreductase

Hamann, N.; Bill, E.; Shokes, J.E.; Scott, R.A.; Bennati, M.; Hedderich, R. The CCG-domain-containing subunit SdhE of succinate:quinone oxidoreductase from Sulfolobus solfataricus P2 binds a [4Fe-4S] cluster (2009), J. Biol. Inorg. Chem., 14, 457-470.
Organisms: Saccharolobus solfataricus, Saccharolobus solfataricus P2
Protein: sdhA (Q97W79), sdhB (Q97W78), sdhC (Q97W77), sdhD (Q97W76) (Q97W79: subunit sdhA, Q97W78: subunit sdhB, Q97W77: subunit sdhE (formerly SdhC), Q97W76: subunit sdhD) [Saccharolobus solfataricus, Saccharolobus solfataricus P2]
Metals and ions: 4Fe-4S cluster (the CCG-domain-containing subunit SdhE (formerly SdhC) contains a [4Fe4S] cluster in reduced (2+) and oxidized (3+) states. The reduced form of the [4Fe4S]2+ cluster is diamagnetic. The individual iron sites of the reduced cluster are noticeably heterogeneous and show partial valence localization, which is particularly strong for one unique ferrous site) [Saccharolobus solfataricus]
Cloning: expression of subunit SdhE (formerly SdhC) in Escherichia coli [Saccharolobus solfataricus]
Purification: subunit SdhE (formerly SdhC) expressed in Escherichia coli [Saccharolobus solfataricus]

Bussmann, M.; Emer, D.; Hasenbein, S.; Degraf, S.; Eikmanns, B.J.; Bott, M. Transcriptional control of the succinate dehydrogenase operon sdhCAB of Corynebacterium glutamicum by the cAMP-dependent regulator GlxR and the LuxR-type regulator RamA (2009), J. Biotechnol., 143, 173-182.
Organisms: Corynebacterium glutamicum
Names used: SDH; sdhCAB (operon encoding succinate dehydrogenase); succinate dehydrogenase

McLean, S.; Richards, S.M.; Cover, S.L.; Brandon, S.; Davies, N.W.; Bryant, J.P.; Clausen, T.P. Papyriferic acid, an antifeedant triterpene from birch trees, inhibits succinate dehydrogenase from liver mitochondria (2009), J. Chem. Ecol., 35, 1252-1261.
Organisms: Bos taurus, Oryctolagus sp., Rattus norvegicus
Substrates and products: succinate + acceptor -> fumarate + reduced acceptor (succinic acid is incubated with mitochondria and its oxidation by SDH is measured by the reduction of 2,6-dichlorophenol indophenol) [Oryctolagus sp.]; succinate + oxidised 2,6-dichlorophenol indophenol -> fumarate + reduced 2,6-dichlorophenol indophenol (succinic acid is incubated with mitochondria and its oxidation by SDH is measured by the reduction of 2,6-dichlorophenol indophenol) [Rattus norvegicus, Bos taurus]
Inhibitors (-): papyriferic acid (papyriferic acid is a triterpene that is secreted by glands on twigs of the juvenile ontogenetic phase of resin producing tree birches. Papyriferic acid is a potent inhibitor of SDH. Kinetic analysis indicate that, unlike malonate, papyriferic acid acts by an uncompetitive mechanism, by binding to the enzyme-substrate complex. The hydrolysis product of papyriferic acid, betulafolienetriol oxide, is inactive on SDH. Papyriferic acid acts as an intact molecule and interacts at a site other than the succinate binding site, possibly binding to the ubiquinone sites on complex II) [Bos taurus, Oryctolagus sp., Rattus norvegicus]
Ki: 0.02567 mM for papyriferic acid (pH 7.4, 25°C) [Oryctolagus sp.]; 0.03573 mM for papyriferic acid (pH 7.4, 25°C) [Rattus norvegicus]; 0.04527 mM for papyriferic acid (pH 7.4, 25°C) [Bos taurus]
KM: 0.138 mM for succinate (succinate with papyriferic acid 0.04 mM, pH 7.4, 25°C) [Oryctolagus sp.]; 0.165 mM for succinate (succinate with papyriferic acid 0.04 mM, pH 7.4, 25°C) [Bos taurus]; 0.167 mM for succinate (succinate with papyriferic acid 0.08 mM, pH 7.4, 25°C) [Rattus norvegicus]; 0.303 mM for succinate (succinate alone, pH 7.4, 25°C) [Bos taurus]; 0.339 mM for succinate (succinate alone, pH 7.4, 25°C) [Oryctolagus sp.]; 0.414 mM for succinate (succinate alone, pH 7.4, 25°C) [Rattus norvegicus]
Localisation: mitochondrion (the effect of papyriferic acid on the oxidation of succinate by SDH is examined in mitochondrial preparations from livers) [Rattus norvegicus, Bos taurus, Oryctolagus sp.]
Source tissue: liver [Rattus norvegicus, Bos taurus, Oryctolagus sp.]
pH optimum: 7.4 (assay at) [Rattus norvegicus, Bos taurus, Oryctolagus sp.]
Temperature optimum: 25 °C (assay at) [Rattus norvegicus, Bos taurus, Oryctolagus sp.]
Names used: succinate dehydrogenase [Rattus norvegicus, Bos taurus, Oryctolagus sp.]

Huang, J.; Lemire, B.D. Mutations in the C. elegans succinate dehydrogenase iron-sulfur subunit promote superoxide generation and premature aging (2009), J. Mol. Biol., 387, 559-569.
Organisms: Caenorhabditis elegans
Protein: sdhb-1 (Q09545)
Substrates and products: for enzymatic activity the succinate-dependent, phenazine methosulfate-mediated reduction of dichlorophenol indophenol of crude mitochondrial fractions prepared from the wild type and the P211 mutants is measured
Localisation: mitochondrion
Variants: P211F (mutant shows significant reduced SDH activity, mutant shows significant shorter life span compared to wild-type, embryogenesis is impaired in mutant (dead embryos all arrest before the four-cell stage), mutant shows an increased hypersensitivity to oxidative stress compared to wild-type, respiration rate is significantly decreased in mutant compared to wild-type, mitochondria of mutant generate significantly more superoxide compared to wild-type); P211H (mutant shows significant reduced SDH activity, mutant shows significant shorter life span compared to wild-type, embryogenesis is impaired in mutant (dead embryos all arrest before the four-cell stage), mutant shows an increased hypersensitivity to oxidative stress compared to wild-type, respiration rate is significantly decreased in mutant compared to wild-type, mitochondria of mutant generate significantly more superoxide compared to wild-type); P211L (mutant shows the weakest SDH activity, mutant shows a significant shorter life span compared to wild-type, embryogenesis is impaired in mutant (dead embryos all arrest before the four-cell stage), mutant shows an increased hypersensitivity to oxidative stress compared to wild-type, respiration rate in P211L mutant is increased compared to wild-type, mitochondria of mutant generate significantly more superoxide compared to wild-type); P211N (mutant shows significant reduced SDH activity, embryogenesis is impaired in mutant (dead embryos all arrest before the four-cell stage), mutant shows an increased hypersensitivity to oxidative stress compared to wild-type); P211Q (mutant shows significant reduced SDH activity, embryogenesis is impaired in mutant (dead embryos all arrest before the four-cell stage), mutant shows an increased hypersensitivity to oxidative stress compared to wild-type); P211R (mutant shows significant reduced SDH activity, life span of mutant is not reduced compared to wild-type, embryogenesis is impaired in mutant, in P211R mutant are twice as many dead embryos compared to wild-type (dead embryos all arrest before the four-cell stage), mutant shows an increased hypersensitivity to oxidative stress compared to wild-type, mitochondria of mutant generate significantly more superoxide compared to wild-type)
Temperature optimum: 30 °C (assay at)
Names used: SDH; succinate dehydrogenase

Paranagama, M.P.; Sakamoto, K.; Amino, H.; Awano, M.; Miyoshi, H.; Kita, K. Contribution of the FAD and quinone binding sites to the production of reactive oxygen species from Ascaris suum mitochondrial complex II (2010), Mitochondrion, 10, 158-165.
Organisms: Ascaris suum
Cofactors: flavin adenine dinucleotide
Specific activity: the succinate-dependent reactive oxygen species production from the complex II of the Ascaris suum adult worm is significantly higher than that from the complex II of the L3 larvae
Function: physiological function (using the submitochondrial particles from the adult worms and L3 larvae of the parasitic nematode Ascaris suum, it is shown that reactive oxygen species are produced from the flavin adenine dinucleotide-binding site as well as the quinone binding site in the mitochondrial complex II)
Localisation: mitochondrion (submitochondrial particles are prepared from frozen muscles of Ascaris suum adult female worms)
Source tissue: muscle (submitochondrial particles are prepared from frozen muscles of Ascaris suum adult female worms)
Application: molecular biology (considering the conservation of amino acids crucial for the SQR activity and the high levels of ROS production from the mitochondrial complex II of the Ascaris suum adult worm together with the absence of complexes III and IV activities in its respiratory chain, it is a good model to examine the reactive oxygen species production from the mitochondrial complex II)
Names used: SQR; succinate:quinone reductase

Cervera, A.M.; Bayley, J.P.; Devilee, P.; McCreath, K.J. Inhibition of succinate dehydrogenase dysregulates histone modifications in mammalian cells (2009), Mol. Cancer, 8, 89.
Organisms: Homo sapiens
Inhibitors (-): 2-Thenoyltrifluoroacetone
Function: physiological function (using pharmacological and siRNA methodologies it is shown that increased methylation of histone H3 is a general consequence of SDH loss-of-function in cultured mammalian cells and can be reversed by overexpression of the JMJD3 histone demethylase. ChIP analysis reveals that the core promoter of IGFBP7, which encodes a secreted protein upregulated after loss of SDHB, shows decreased occupancy by H3K27me3 (histone 3 methylated on residue K27) in the absence of SDH)
Source tissue: HEK-293 cell
Application: medicine (mutations in the genes encoding succinate dehydrogenase are associated with hereditary predisposition to pheochromocytoma and paraganglioma. The results support the notion that loss of mitochondrial function alters epigenetic processes and might provide a signature methylation mark for paraganglioma)
Names used: succinate dehydrogenase

Juhnke, H.D.; Hiltscher, H.; Nasiri, H.R.; Schwalbe, H.; Lancaster, C.R. Production, characterization and determination of the real catalytic properties of the putative succinate dehydrogenase from Wolinella succinogenes (2009), Mol. Microbiol., 71, 1088-1101.
Organisms: Campylobacter jejuni, Wolinella succinogenes
Natural substrates and products: fumarate + a menaquinol -> succinate + a menaquinone (the enzyme is involved in anaerobic metabolism) [Wolinella succinogenes]
Substrates and products: fumarate + 8-methylmenaquinol-6 -> succinate + 8-methylmenaquinone-6 [Wolinella succinogenes]; fumarate reduction activity is measured by monitoring photometrically the oxidation of dithionite-reduced benzylviologen by fumarate [Wolinella succinogenes]; succinate oxidation activity is determined using either methylene blue, dichlorophenolindophenol, ferricenium hexafluorophosphate, dimethylnaphthoquinone or as electron acceptor. Strikingly, no succinate oxidation activity is be detected, independent of the electron acceptor [Wolinella succinogenes]
Cofactors: FAD (FAD is non-covalently attached to SdhA. The reason for the lack of succinate oxidation activity might be explained by the absence of a covalently bound FAD which seems to be a prerequisite for succinate oxidation activity) [Wolinella succinogenes]; FAD (non-covalenly bound. In the enzyme containing a mutant A86H flavoprotein subunit the FAD is covalently bound) [Wolinella succinogenes]
Specific activity: enzyme shows no succinate oxidation activity but strong fumarate reduction activity [Wolinella succinogenes]
Function: physiological function (the enzyme is involved in anaerobic metabolism) [Wolinella succinogenes]
Expression: up-regulated (sdhABE operon is upregulated in an oxygen-limited environment as compared with microaerophilic laboratory conditions) [Campylobacter jejuni]
Localisation: membrane (the SdhABE complex is membrane associated rather than tightly membrane bound) [Wolinella succinogenes]; periplasm (in contrast to all other members of this superfamily, the enzyme is exported into the periplasm via the twin-arginine translocation (tat)-pathway) [Wolinella succinogenes]; periplasm (the hydrophilic subunits of the MFR complex are exported into the periplasm via the twin-arginine translocation (tat)-pathway) [Wolinella succinogenes]
Variants: A86H (FAD is non-covalently attached to SdhA. This is prooved by mutant A86H: in contrast to wild-tpye mutant A86H shows an additional fluorescent band which can be detected after SDS-PAGE) [Wolinella succinogenes]; A86H (in wild-type enzyme FAD is non-covalenly-bound. In the enzyme containing a mutant A86H flavoprotein subunit the FAD is covalently bound) [Wolinella succinogenes]
pH optimum: 8 (assay at) [Wolinella succinogenes]
Temperature optimum: 37 °C (assay at) [Wolinella succinogenes]
Cloning: the encoding plasmid is transformed in Wolinella succinogenes [Wolinella succinogenes]
Purification: a purification procedure is established to enrich the protein 24fold via a combination of anion exchange and gel filtration chromatography with a yield of 36% of the initial activity in the periplasm extract [Wolinella succinogenes]
Names used: 8-methylmenaquinol:fumarate reductase [Wolinella succinogenes]; methylmenaquinol:fumarate reductase [Wolinella succinogenes, Campylobacter jejuni]; MFR [Wolinella succinogenes, Campylobacter jejuni]; MFR complex [Wolinella succinogenes, Campylobacter jejuni]; non-classical succinate:quinone reductase [Wolinella succinogenes, Campylobacter jejuni]; sdhABE (operon encoding for non-classical succinate quinone reductase) [Wolinella succinogenes]; SQR (non-classical succinate quinone reductase) [Wolinella succinogenes]

Rosenstock, T.R.; Abilio, V.C.; Frussa-Filho, R.; Kiyomoto, B.H.; Smaili, S.S. Old mice present increased levels of succinate dehydrogenase activity and lower vulnerability to dyskinetic effects of 3-nitropropionic acid (2009), Pharmacol. Biochem. Behav., 91, 327-332.
Organisms: Mus musculus
Substrates and products: succinate + oxidized donor -> ? (endogenous SDH activity results in blue diphormazan deposits from the nitroblue tetrazolium reduction through succinate oxidation)
Inhibitors (-): 3-nitropropionic acid (this study compares the effects of 3-nitropropionic acid in young and old mice. Treatment with 3-nitropropionic acid induces OD in young mice. Old mice present an increase in the basal level of orofacial movement that is not potentiated by any dose of 3-nitropropionic acid. Histochemical analyses show that old mice present an increase in the SDH activity. 3-Nitropropionic acid induces a decrease in SDH activity at both ages)
Source tissue: brain
pH optimum: 7.4 (assay at)
Temperature optimum: 37 °C (assay at)
Names used: SDH; succinate dehydrogenase

Avenot, H.F.; Sellam, A.; Karaoglanidis, G.; Michailides, T.J. Characterization of mutations in the iron-sulphur subunit of succinate dehydrogenase correlating with Boscalid resistance in Alternaria alternata from California pistachio (2008), Phytopathology, 98, 736-742.
Organisms: Alternaria alternata
Metals and ions: 3Fe-4S center (the iron-sulfur subunit of SDHB is targeted for analysis. Sequence comparison of resistant isolates with those of the wild-type isolates show that a single point mutation exist in fungicide-resistant isolates. This mutation leads to a substitution of a highly conserved histidine residue, located in a region associated with the (3Fe-4S) high-potential non-heme iron sulphur-redox (S3) center to either H277Y or H277R)
Inhibitors (-): carboxin
Variants: H277R (the molecular basis of boscalid-resistant phenotypes in Alternaria alternata is elucidated. Furthermore, the cross-resistance pattern between boscalid and carboxin in these isolates is investigated. The iron-sulfur subunit of SDHB is targeted for analysis. Sequence comparison of resistant isolates with those of the wild-type isolates show that a single point mutation exist in fungicide-resistant isolates. This mutation leads to a substitution of a highly conserved histidine residue, located in a region associated with the (3Fe-4S) high-potential non-heme iron sulphur-redox (S3) center to either H277Y or H277R); H277Y (the molecular basis of boscalid-resistant phenotypes in Alternaria alternata is elucidated. Furthermore, the cross-resistance pattern between boscalid and carboxin in these isolates is investigated. The iron-sulfur subunit of SDHB is targeted for analysis. Sequence comparison of resistant isolates with those of the wild-type isolates show that a single point mutation exist in fungicide-resistant isolates. This mutation leads to a substitution of a highly conserved histidine residue, located in a region associated with the (3Fe-4S) high-potential non-heme iron sulphur-redox (S3) center to either H277Y or H277R)
Application: molecular biology (the relevance of modifications in Alternaria alternata AaSdhB sequence in conferring boscalid resistance is discussed)
Names used: AaSdhB; succinate dehydrogenase

Van der Beek, E.G.; Oltmann, L.F.; Stouthamer, A.H. Fumarate reduction in Proteus mirabilis (1976), Arch. Microbiol., 110, 195-206.
Organisms: Proteus mirabilis
Inhibitors (-): 2-n-heptyl-4-hydroxyquinoline-N-oxide (site of inhibition is located at the oxidation side of cytochrome b); antimycin A (site of inhibition is located at the oxidation side of cytochrome b)
Expression: down-regulated (fumarate reductase expression is repressed under conditions of growth during which electron transport to oxygen or to nitrate is possible); up-regulated (fumarate reductase is expressed under anaerobic growth conditions)
Localisation: membrane (cytoplasmic membrane)

Madej, M.G.; Nasiri, H.R.; Hilgendorff, N.S.; Schwalbe, H.; Unden, G.; Lancaster, C.R. Experimental evidence for proton motive force-dependent catalysis by the diheme-containing succinate:menaquinone oxidoreductase from the Gram-positive bacterium Bacillus licheniformis (2006), Biochemistry, 45, 15049-15055.
Organisms: Bacillus licheniformis
Substrates and products: fumarate + 2,3-dimethyl-1,4-naphthoquinol -> succinate + 2,3-dimethyl-1,4-naphthoquinone (the redox potential of the 2-ethyl-3-methyl-1,4-naphthoquinone/2-ethyl-3-methyl-1,4-naphthoquinol couple is identical to that of the 2,3-dimethyl-1,4-naphthoquinone/2,3-dimethyl-1,4-naphthoquinol couple); fumarate + menaquinol <=> succinate + menaquinone; evidence for proton potential dependent catalysis of succinate oxidation by quinone as well as for proton potential generation upon catalysis of fumarate reduction by quinol; succinate + 2,3-dimethoxy-5-ethyl-6-methyl-1,4-benzoquinone -> fumarate + 2,3-dimethoxy-5-ethyl-6-methyl-1,4-benzoquinol (the redox potential of the 2,3-dimethoxy-5-ethyl-6-methyl-1,4-benzoquinone/2,3-dimethoxy-5-ethyl-6-methyl-1,4-benzoquinol couple is 90 mV higher than that of the 2-ethyl-3-methyl-1,4-naphthoquinone/2-ethyl-3-methyl-1,4-naphthoquinol couple); succinate + 2,3-dimethyl-1,4-naphthoquinone <=> fumarate + 2,3-dimethyl-1,4-naphthoquinol (the redox potential of the 2-ethyl-3-methyl-1,4-naphthoquinone/2-ethyl-3-methyl-1,4-naphthoquinol couple is identical to that of the 2,3-dimethyl-1,4-naphthoquinone/2,3-dimethyl-1,4-naphthoquinol couple); succinate + 2-ethyl-3-methyl-1,4-naphthoquinone -> fumarate + 2-ethyl-3-methyl-1,4-naphthoquinol (the redox potential of the 2-ethyl-3-methyl-1,4-naphthoquinone/2-ethyl-3-methyl-1,4-naphthoquinol couple is identical to that of the 2,3-dimethyl-1,4-naphthoquinone/2,3-dimethyl-1,4-naphthoquinol couple); succinate + menaquinone <=> fumarate + menaquinol
Specific activity: 6.1 µmol/min/mg (cosubstrate 2,3-dimethyl-1,4-naphthoquinol, pH not specified in the publication, temperature not specified in the publication)
Localisation: membrane
Subunits: trimer (homotrimeric complex of the heterotrimeric protomer)
Purification: and reconstitution into proteoliposomes
Names used: quinol:fumarate reductase

Xin, Y.; Lu, Y.K.; Fromme, R.; Fromme, P.; Blankenship, R.E. Purification, characterization and crystallization of menaquinol:fumarate oxidoreductase from the green filamentous photosynthetic bacterium Chloroflexus aurantiacus (2009), Biochim. Biophys. Acta, 1787, 86-96.
Organisms: Chloroflexus aurantiacus
Substrates and products: fumarate + reduced phenazine methosulfate <=> succinate + phenazine methosulfate (enzyme catalyzes fumarate reduction as well as succinate oxidation with commensurate activities); succinate + menaquinone <=> fumarate + menaquinol; succinate + phenazine methosulfate <=> fumarate + reduced phenazine methosulfate (enzyme catalyzes fumarate reduction as well as succinate oxidation with commensurate activities)
Cofactors: FAD (stoichiometric ratio between covalently bound FAD and the iron-sulfur cluster is 1:1. Protoheme IX is present in about 2:1 stoichiometry to covalently bound FAD); heme (enzyme contains about 11 iron atoms per complex, which is expected if the enzyme contains one [2Fe-2S] cluster, one [3Fe-4S] cluster, one [4Fe-4S] cluster and two type b hemes. Protoheme IX is present in about 2:1 stoichiometry to covalently bound FAD); iron-sulfur centre (enzyme contains about 11 iron atoms per complex, which is expected if the enzyme contains one [2Fe-2S] cluster, one [3Fe-4S] cluster, one [4Fe-4S] cluster and two type b hemes. The purified mQFR complex has two iron-sulfur centers of the ferredoxin type that are paramagnetic in the reduced state, 2Fe-2S and 4Fe-4S, and one iron-sulfur center of the high potential type that is paramagnetic in the oxidized state, 3Fe-4S. Centers 2Fe-2S and 4Fe-4S exhibit a large difference in their redox midpoint potential, center 2Fe-2S is reducible with succinate, whereas the latter one can only be reduced by very low potential reductant such as dithionite); phenazine methosulfate
Metals and ions: Iron (enzyme contains about 11 iron atoms per complex, which is expected if the enzyme contains one [2Fe-2S] cluster, one [3Fe-4S] cluster, one [4Fe-4S] cluster and two type b hemes)
Inhibitors (-): not inhibitory: heptyl 4-hydroxyquinoline N-oxide
Localisation: membrane (cytoplasmic membrane)
Subunits: 1 * 73234 + 1 * 28064 + 1 * 27097 Da calculated for flavoprotein, iron-sulfur protein, and cytochrome subunit, respectively. Complex is composed of three subunits, a 74 kDa flavoprotein that contains a covalently bound flavin adenine dinucleotide, a 28 kDa iron-sulfur cluster-containing polypeptide, and a 27 kDa transmembrane polypeptide, which is also the binding site of two b-type hemes and two menaquinones; 1 * 73234 + 1 * 28064 + 1 * 27097 Da calculated for flavoprotein, iron-sulfur protein, and cytochrome subunit. Complex is composed of three subunits, a 74 kDa flavoprotein that contains a covalently bound flavin adenine dinucleotide, a 28 kDa iron-sulfur cluster-containing polypeptide, and a 27 kDa transmembrane polypeptide, which is also the binding site of two b-type hemes and two menaquinones
Molecular weight: 27097 Da (1 * 73234 + 1 * 28064 + 1 * 27097 Da calculated for flavoprotein, iron-sulfur protein, and cytochrome subunit, respectively. Complex is composed of three subunits, a 74 kDa flavoprotein that contains a covalently bound flavin adenine dinucleotide, a 28 kDa iron-sulfur cluster-containing polypeptide, and a 27 kDa transmembrane polypeptide, which is also the binding site of two b-type hemes and two menaquinones); 27097 Da (1 * 73234 + 1 * 28064 + 1 * 27097 Da calculated for flavoprotein, iron-sulfur protein, and cytochrome subunit. Complex is composed of three subunits, a 74 kDa flavoprotein that contains a covalently bound flavin adenine dinucleotide, a 28 kDa iron-sulfur cluster-containing polypeptide, and a 27 kDa transmembrane polypeptide, which is also the binding site of two b-type hemes and two menaquinones); 28064 Da (1 * 73234 + 1 * 28064 + 1 * 27097 Da calculated for flavoprotein, iron-sulfur protein, and cytochrome subunit, respectively. Complex is composed of three subunits, a 74 kDa flavoprotein that contains a covalently bound flavin adenine dinucleotide, a 28 kDa iron-sulfur cluster-containing polypeptide, and a 27 kDa transmembrane polypeptide, which is also the binding site of two b-type hemes and two menaquinones); 28064 Da (1 * 73234 + 1 * 28064 + 1 * 27097 Da calculated for flavoprotein, iron-sulfur protein, and cytochrome subunit. Complex is composed of three subunits, a 74 kDa flavoprotein that contains a covalently bound flavin adenine dinucleotide, a 28 kDa iron-sulfur cluster-containing polypeptide, and a 27 kDa transmembrane polypeptide, which is also the binding site of two b-type hemes and two menaquinones); 73234 Da (1 * 73234 + 1 * 28064 + 1 * 27097 Da calculated for flavoprotein, iron-sulfur protein, and cytochrome subunit, respectively. Complex is composed of three subunits, a 74 kDa flavoprotein that contains a covalently bound flavin adenine dinucleotide, a 28 kDa iron-sulfur cluster-containing polypeptide, and a 27 kDa transmembrane polypeptide, which is also the binding site of two b-type hemes and two menaquinones); 73234 Da (1 * 73234 + 1 * 28064 + 1 * 27097 Da calculated for flavoprotein, iron-sulfur protein, and cytochrome subunit. Complex is composed of three subunits, a 74 kDa flavoprotein that contains a covalently bound flavin adenine dinucleotide, a 28 kDa iron-sulfur cluster-containing polypeptide, and a 27 kDa transmembrane polypeptide, which is also the binding site of two b-type hemes and two menaquinones); 260000 Da (Blue-native PAGE)
Crystal structure: X-ray diffraction data up to 3.2 Å resolution
Names used: menaquinol:fumarate oxidoreductase; mQFR